# alsS to alsD operon

Organism: Bacillus subtilis 168
Source: SubtiWiki

Genes in order:
1. alsS (BSU_36010): acetolactate synthase
2. alsD (BSU_36000): acetolactate decarboxylase

Activated by: alsR
Repressed by: rex
Sigma factor: sigA
Positive regulation: stringent response
